Compound: 1-Alkyl-2-arachidonyl-sn-glycero-3-phosphoethanolamine
KEGG compound C05210
Also called: 1-Organyl-2-arachidonyl-sn-glycero-3-phosphoethanolamine

[Properties]
  Formula: C25H43NO7PR

[Reactions]
  1-Alkyl-2-arachidonyl-sn-glycero-3-phosphocholine + 1-Alkyl-2-lyso-sn-glycero-3-phosphoethanolamine <=> 1-Alkyl-2-arachidonyl-sn-glycero-3-phosphoethanolamine + 1-Organyl-2-lyso-sn-glycero-3-phosphocholine (R04720, EC 2.3.1.147)

[Classification]
  Lipids > GP  Glycerophospholipids > GP02 Glycerophosphoethanolamines > GP0202 1-alkyl,2-acylglycerophosphoethanolamines

[Cross-references]
  PubChem: 7615
